9,10-epoxy-12-octadecenoic acid
Mus musculus, Comparative Toxicogenomics Database, MeSH C051208

9,10-epoxy-12-octadecenoic acid results in increased expression of mRNA:
- Cebpa, Lpl (PMID 12021203)

9,10-epoxy-12-octadecenoic acid results in decreased expression of mRNA:
- Col1a1 (PMID 12021203)

9,10-epoxy-12-octadecenoic acid binds to protein:
- Pparg (PMID 12021203)

Effects on cell and tissue processes:
- 9,10-epoxy-12-octadecenoic acid results in decreased cell differentiation, in Osteoblasts, Bone Marrow Cells, Cell Line (PMID 12021203)
